Cfl1 (MGI:MGI:101757)
Organism: Mus musculus
Type: Gene Ontology causal activity model

Annotated activities:
- Cfl1 acts causally upstream of or within neural crest cell migration (occurs in embryo; results in movement of migratory neural crest cell) [mutant phenotype: PMID 15649475]
- Cfl1 acts causally upstream of or within negative regulation of cell size [sequence orthology: PMID 16286931]
- Cfl1 acts causally upstream of or within actin filament organization (occurs in migratory neural crest cell) [mutant phenotype: PMID 15649475]
- Cfl1 acts causally upstream of or within positive regulation of actin filament depolymerization [mutant phenotype: PMID 15548599]
- Cfl1 acts causally upstream of or within neural fold formation [mutant phenotype: PMID 15649475]
- Cfl1 acts causally upstream of or within response to amino acid [direct assay: PMID 17018287]
- Cfl1 acts causally upstream of or within cell motility [mutant phenotype: PMID 15548599]
- Cfl1 acts causally upstream of or within cell projection organization [sequence orthology: PMID 16286931]
- Cfl1 acts causally upstream of or within protein phosphorylation [direct assay: PMID 17018287]
- Cfl1 acts causally upstream of or within mitotic cytokinesis [mutant phenotype: PMID 15548599]
- Cfl1 acts causally upstream of or within establishment of cell polarity (occurs in migratory neural crest cell) [mutant phenotype: PMID 15649475]
Other statements:
- Cfl1 (located in cell-cell junction) [direct assay: PMID 23793062]
- Cfl1 (located in cortical actin cytoskeleton) [direct assay: PMID 15548599]
- Cfl1 (located in cytoplasm) [direct assay: PMID 15548599]
- Cfl1 (located in focal adhesion) [sequence orthology: PMID 29162887]